MNXR121135: alcohol-forming fatty acyl-CoA reductase (NADPH)

Reaction: octadecanoyl-CoA + 2 H(+) + 2 NADPH = 2 NADP(+) + CoA + octadecan-1-ol
Mass and charge balanced.
EC numbers: 1.2.1.84 (alcohol-forming fatty acyl-CoA reductase (NADPH))

The same reaction in each source database:
- MetaCyc RXN-17744: stearoyl-CoA + 2 NADPH + 2 H+ => octadecan-1-ol + coenzyme A + 2 NADP+
- Rhea 36319: octadecanoyl-CoA + 2 NADPH + 2 H(+) = octadecan-1-ol + 2 NADP(+) + CoA
- ModelSEED rxn42526: 2 NADPH + 2 H+ + strcoa = 2 NADP + CoA + 1-octadecanol
